Causal activity model. Organism: Mus musculus.

1. activity of Adam29 [PMID 38966569]
   is causally upstream of or within respiratory system process [PMID 38966569]
2. activity of Adam29 [PMID 38966569]
   is causally upstream of or within metabolic process [PMID 38966569]
3. activity of Adam29 [PMID 38966569]
   is causally upstream of or within step 4 (energy homeostasis) [PMID 38966569]
4. energy homeostasis
   occurs in: fibroblast [PMID 38966569]
5. activity of Adam29 [PMID 38966569]
   is causally upstream of or within wound healing [PMID 38966569]
6. activity of Adam29 [PMID 38966569]
   is causally upstream of or within gene expression [PMID 38966569]

Gene products: Adam29

Model: Adam29 mouse PMID:38966569